A lipid-related gene of Mus musculus (LIPID MAPS Proteome Database).

EC Number: 1.14.19.-
Function: Component of a lipid metabolic pathway that catalyzes biosynthesis of highly unsaturated fatty acids (HUFA) from precursor essential polyunsaturated fatty acids (PUFA) linoleic acid (LA) (18:2n-6) and alpha-linolenic acid (ALA) (18:3n-3). Catalyzes the desaturation of dihomo-gamma-linoleic acid (DHGLA) (20:3n-6) and eicosatetraenoic acid (20:4n-3) to generate arachidonic acid (AA) (20:4n-6) and eicosapentaenoic acid (EPA)(20:5n-3) respectively (By similarity). {ECO:0000250}.
Induction: Expression in liver is down-regulated by dietary PUFA. {ECO:0000269 PubMed:11792729}.
Pathway: Lipid metabolism; polyunsaturated fatty acid biosynthesis.
Similarity: Belongs to the fatty acid desaturase family. {ECO:0000305}.
Similarity: Contains 1 cytochrome b5 heme-binding domain. {ECO:0000255 PROSITE-ProRule:PRU00279}.
Subcellular Location: Endoplasmic reticulum membrane {ECO:0000250}; Multi-pass membrane protein {ECO:0000250}. Mitochondrion {ECO:0000250}.
Tissue Specificity: Highly expressed in the adrenal gland, liver, brain, and testis, tissues where lipogenesis and steroidogenesis are active. {ECO:0000269 PubMed:11792729}.
KEGG pathways: Biosynthesis of unsaturated fatty acids
Reactome pathways: alpha-linolenic acid (ALA) metabolism; Linoleic acid (LA) metabolism
GO function: heme binding (IEA); iron ion binding (IEA); oxidoreductase activity, acting on paired donors, with oxidation of a pair of donors resulting in the reduction of molecular oxygen to two molecules of water (IEA)
GO process: aging (IEA); arachidonic acid metabolic process (IEA); cellular response to starvation (IEA); response to insulin (IEA); response to organic cyclic compound (IEA); response to sucrose (IEA); response to vitamin A (IEA); unsaturated fatty acid biosynthetic process (IEA)
GO component: endoplasmic reticulum (IEA); integral component of membrane (IEA); mitochondrion (IEA); nucleus (IEA)
Domains: Cytochrome b5-like heme/steroid binding domain; Fatty acid desaturase, type 1; Fatty acid/sphingolipid desaturase

The entry described above is Fads1, fatty acid desaturase 1 (Mus musculus).